Compound: (9Z,12Z)-Hexadeca-9,12-dienoyl-CoA
KEGG compound C21000

Properties
* Formula: C37H62N7O17P3S
* Exact mass: 1001.3136
* Mol weight: 1001.91

Reactions
* Palmitoleoyl-CoA + 2 Ferrocytochrome b5 + Oxygen + 2 H+ <=> (9Z,12Z)-Hexadeca-9,12-dienoyl-CoA + 2 Ferricytochrome b5 + 2 H2O (R11044, EC 1.14.19.6)
* (9Z,12Z)-Hexadeca-9,12-dienoyl-CoA + Reduced acceptor + Oxygen <=> (9Z,12Z)-Hexadeca-9,12,15-trienoyl-CoA + Acceptor + 2 H2O (R11643, EC 1.14.19.13)

Cross-references
* PubChem: 254741458
